3,4-dichloro-6-methyl-cis-1,2-dihydro-1,2-dihydroxycyclohexa-3,5-diene (cpd22841) in ModelSEED biochemistry

formula C7H8Cl2O2, charge 0, mass 194.0; SMILES CC1=CC(Cl)=C(Cl)[C@H](O)[C@@H]1O; InChIKey HAEZWMIMFXBBFL-RQJHMYQMSA-N

Synonyms: (1R,2S)-3,4-dichloro-6-methylcyclohexa-3,5-diene-1,2-diol; 3,4-dichlorotoluene dihydrodiol

MetaCyc CPD-10839

Formed in:
- NADH + O2 + H+ + 3,4-dichlorotoluene => NAD + 3,4-dichloro-6-methyl-cis-1,2-dihydro-1,2-dihydroxycyclohexa-3,5-diene (rxn20850)
Consumed in:
- NAD + 3,4-dichloro-6-methyl-cis-1,2-dihydro-1,2-dihydroxycyclohexa-3,5-diene => NADH + H+ + 3,4-dichloro-6-methylcatechol (rxn20853)